MNXR130437: prostaglandin-endoperoxide synthase

Reaction: 3,3'-Dimethoxydipheno-4,4'-quinone (MNXM163179) + 15-hydroxy-(5Z,8Z,11Z,13E)-eicosatetraenoate (MNXM734313) + H2O (WATER) = (15S)-hydroperoxy-(5Z,8Z,11Z,13E)-eicosatetraenoate (MNXM730447) + 2 guaiacol (MNXM731226)
Not balanced or not checked.
EC numbers: 1.14.99.1 (prostaglandin-endoperoxide synthase)

The same reaction in each source database:
- SABIO-RK 11352: 2 Guaiacol + 15-HPETE = H2O + 15-HETE + 3,3'-Dimethoxydipheno-4,4'-quinone
